Caption: A proposed mechanism for melatonin-mediated abiotic stress tolerance. Two different mechanisms underlie melatonin-mediated plant responses. One mechanism is a BR-independent pathway (a). This pathway is associated directly with the antioxidant activity of melatonin. Melatonin-deficient rice plants, such as snat1, produce increased levels of reactive oxygen species (ROS), which in turn inhibit plant growth and dampen abiotic stress tolerance. The other mechanism is a BR-dependent pathway (b). This pathway involves melatonin as a signaling molecule, possibly via a melatonin receptor []. Melatonin-deficient rice plants, such as snat2, exhibit decreased BR levels in conjunction with increased GA insensitivity, leading to enhanced abiotic stress tolerance. The basis of differential receptor recognition of melatonin deficiency caused by either SNAT1 or SNAT2 remains unclear. NAS, N-acetylserotonin; NA, not altered.
Paper: Melatonin Deficiency Confers Tolerance to Multiple Abiotic Stresses in Rice via Decreased Brassinosteroid Levels. Ok Jin Hwang, et al. Int J Mol Sci. 2019 Oct;20(20):5173. PMC6834310, F10
Pathway figure: A proposed mechanism for melatonin-mediated abiotic stress tolerance
